Pathway figure: TNR expansions and deletions through BER
Paper: Trinucleotide repeat instability via DNA base excision repair. Yanhao Lai, et al. DNA Repair (Amst). ;93:102912-102912. PMC7586489, F2
Candidate Homo sapiens genes, from OCR of the figure and alias matching: POLB, FEN1, PCNA

Caption: BER of an abasic site in the CAG repeats is initiated by APE1 incision, leaving an ssDNA break. This subsequently leads to the formation of CAG repeat hairpins and a multi-nucleotide gap on the damaged or the template strand. Pol β performs multi-nucleotide gap-filling synthesis to fill the gap on the damaged strand. FEN1 use its alternate flap cleavage activity to process the 5’-end of a short flap attached to the CAG hairpin, leaving a ligatable nicked hairpin that is sealed by LIG I resulting in CAG repeat expansion (the pathway on the left) (). In a scenario where a hairpin forms on the template strand, pol β skips over the template hairpin and displaces the downstream repeat into a flap that is cleaved by FEN1 causing repeat deletion (the pathway on the right) (). The BER cofactor, PCNA can interact with LIG I to stimulate ligation across a small template hairpin (the pathway on the right), thereby promoting repeat deletions ().
